Kinetic measurements of one enzymatic reaction
Homo sapiens: DNA-directed DNA polymerase (EC 2.7.7.7). Source: Structural determinants in human DNA polymerase gamma account for mitochondrial toxicity from nucleoside analogs (PMID 12742017).
  - forward direction; recombinant; pH 7.5, 37 °C; concentration(unknown compound) 0.00014 mg/ml, concentration(2',3'-Dideoxy-3'-thiacytidine-triphosphate) 1e-09 to 0.003 M, kcat 0.001667 s^-1, Km(2',3'-Dideoxy-3'-thiacytidine-triphosphate) 1.5e-05 M
  - forward direction

Reaction: DNA + 2',3'-Dideoxy-3'-thiacytidine-triphosphate <-> Diphosphate + DNA (SABIO-RK)